Curated chemical-gene interactions, Comparative Toxicogenomics Database
Organism: Homo sapiens

Interactions in context:
- the compound inhibits the reaction [1-Methyl-4-phenylpyridinium results in increased activity of CASP3 protein] (PMID 12523938)

Effects on cell and tissue processes:
- the compound inhibits the reaction [1-Methyl-4-phenylpyridinium results in increased positive regulation of hydrogen peroxide biosynthetic process], in Neural Stem Cells, Cell Line, Tumor (PMID 12523938)
- the compound inhibits the reaction [1-Methyl-4-phenylpyridinium results in increased positive regulation of superoxide anion generation], in Neural Stem Cells, Cell Line, Tumor (PMID 12523938)

Compound: tetrakis(4-benzoic acid)porphyriniron(III) (MeSH C474019)
